Organism: Homo sapiens

Complexes listed under this subunit:
- [this subunit] x4 [PDB; PDB:4ap8]
- molybdopterin synthase complex: [this subunit], MOCS1 [Compleat; PMID 9889283, 12732628]
- Molybdopterin synthase: [this subunit] x2, [this subunit] x2 [CORUM, ComplexPortal, PDB; PMID 14755292, 16021469, 12732628; PDB:4AP8, PDB:5MPO, PDB:5mpo]

Subunit: MOCS2